Pathway: L-valine biosynthesis
Organism: Deinococcus geothermalis (strain DSM 11300 / CIP 105573 / AG-3a)

Class: Amino-acid biosynthesis

Sub-pathway: L-valine from pyruvate
Step 2 of 4: Ketol-acid reductoisomerase (NADP(+)), gene ilvC (Dgeo_0600), UniProt Q1J0T2, EC 1.1.1.86
  (2R)-2,3-dihydroxy-3-methylbutanoate + NADP(+) = (2S)-2-acetolactate + NADPH + H(+) [RHEA:22068]
  (2R,3R)-2,3-dihydroxy-3-methylpentanoate + NADP(+) = (S)-2-ethyl-2-hydroxy-3-oxobutanoate + NADPH + H(+) [RHEA:13493]
  Cofactors: Mg(2+)
  Function: Involved in the biosynthesis of branched-chain amino acids (BCAA). Catalyzes an alkyl-migration followed by a ketol-acid reduction of (S)-2-acetolactate (S2AL) to yield (R)-2,3-dihydroxy-isovalerate. In the isomerase reaction, S2AL is rearranged via a Mg-dependent methyl migration to produce 3-hydroxy-3-methyl-2-ketobutyrate (HMKB). In the reductase reaction, this 2-ketoacid undergoes a metal-dependent reduction by NADPH to yield (R)-2,3-dihydroxy-isovalerate.
  Evidence for the pathway: by sequence model
Step 3 of 4: Dihydroxy-acid dehydratase, gene ilvD (Dgeo_1240), UniProt Q1IYZ8, EC 4.2.1.9
  (2R)-2,3-dihydroxy-3-methylbutanoate => 3-methyl-2-oxobutanoate + H2O [RHEA:24809]
  (2R,3R)-2,3-dihydroxy-3-methylpentanoate => (S)-3-methyl-2-oxopentanoate + H2O [RHEA:27694]
  Cofactors: [2Fe-2S] cluster, Mg(2+)
  Function: Functions in the biosynthesis of branched-chain amino acids. Catalyzes the dehydration of (2R,3R)-2,3-dihydroxy-3-methylpentanoate (2,3-dihydroxy-3-methylvalerate) into 2-oxo-3-methylpentanoate (2-oxo-3-methylvalerate) and of (2R)-2,3-dihydroxy-3-methylbutanoate (2,3-dihydroxyisovalerate) into 2-oxo-3-methylbutanoate (2-oxoisovalerate), the penultimate precursor to L-isoleucine and L-valine, respectively.
  Evidence for the pathway: by sequence model
